MNXR153656: reaction in the MetaNetX namespace

Reaction: trans,octa-cis-decaprenyl phosphate + Acyl phosphatidylinositol mannoside tri-mannose (tuberculosis) = Acyl phosphatidylinositol mannoside di-mannose (tuberculosis) + (E,E,E,E,E,E,E,Z,Z) decaprenyl mannose phosphate
Not balanced or not checked.
Compounds:
- trans,octa-cis-decaprenyl phosphate (MNXM1371455; chebi:65079), C50H81O4P, charge -2, SMILES CC(C)=CCC/C(C)=C/CC/C(C)=C\CC/C(C)=C\CC/C(C)=C\CC/C(C)=C\CC/C(C)=C\CC/C(C)=C\CC/C(C)=C\CC/C(C)=C\COP(=O)([O-])[O-]
- Acyl phosphatidylinositol mannoside tri-mannose (tuberculosis) (MNXM7025; biggM:Ac1PIM3)
- Acyl phosphatidylinositol mannoside di-mannose (tuberculosis) (MNXM4431; biggM:Ac1PIM2)
- (E,E,E,E,E,E,E,Z,Z) decaprenyl mannose phosphate (MNXM5384; biggM:decdman1p_tb)

The same reaction in each source database:
- BiGG G16MTM4: H+ + (E,E,E,E,E,E,E,Z,Z) decaprenyl phosphate + Acyl phosphatidylinositol mannoside tri-mannose (tuberculosis) = Acyl phosphatidylinositol mannoside di-mannose (tuberculosis) + (E,E,E,E,E,E,E,Z,Z) decaprenyl mannose phosphate
